Familial infantile convulsions with paroxysmal choreoathetosis
KEGG disease H03048
Category: Inherited metabolic disorder

Familial infantile convulsions with paroxysmal choreoathetosis (ICCA) is a familial syndrome in which infantile seizures and an adolescent-onset movement disorder, paroxysmal kinesigenic choreoathetosis, co-occur. It has been reported that mutations in PRRT2 cause ICCA. PRRT2 encodes a proline-rich transmembrane protein.

Genes
* PRRT2 (proline rich transmembrane protein 2)

Classification
* Human diseases in ICD-11 classification > 08 Diseases of the nervous system > Epilepsy or seizures > 8A61  Genetic or presumed genetic syndromes primarily expressed as epilepsy

Cross-references
* ICD-11: 8A61.10
* OMIM: 602066

References
* Heron SE et al. PRRT2 mutations cause benign familial infantile epilepsy and infantile convulsions with choreoathetosis syndrome. Am J Hum Genet 90:152-60 (2012) doi:10.1016/j.ajhg.2011.12.003
* Lee HY et al. Mutations in the gene PRRT2 cause paroxysmal kinesigenic dyskinesia with infantile convulsions. Cell Rep 1:2-12 (2012) doi:10.1016/j.celrep.2011.11.001
